Relations of Homo sapiens GC in Comparative Toxicogenomics Database, through Pathway Commons
Gene-to-gene relations here were derived automatically, often by joining two papers through a shared chemical. They need not mean that one gene acts on the other.

GC changes the state of BGLAP [PMID 6894152, 12898515, 17293108]; BID [PMID 6894152, 22615136]; CAMP [PMID 6894152, 15985530]; CD14 [PMID 6894152, 18495781]; CDK4 [PMID 6894152, 16322758]; CDKN1B [PMID 6894152, 16322758]; COMT [PMID 6894152, 27450565]; CSF2 [PMID 6894152, 25773153]; CTNNB1 [PMID 6894152, 16051482]; CXCL8 [PMID 6894152, 12753408]; CYP1A1 [PMID 6894152, 22837390]; CYP24A1 [PMID 6894152, 15647825, 15919092, 15992766, 19244278, 20206692 and 2 more]; CYP7A1 [PMID 6894152, 19106115, 20371703]; HNF4A [PMID 6894152, 19106115, 20371703]; IL1B [PMID 6894152, 19186073, 26091108]; IL2 [PMID 3093070, 6894152, 8726661]; IL6 [PMID 6894152, 12753408]; ITGAM [PMID 6894152, 18495781]; KLK3 [PMID 6894152, 9231780]; MED1 [PMID 6894152, 15919092]; MZF1 [PMID 6894152, 18495781]; NCOA1 [PMID 6894152, 15489543, 15578590, 15647825, 20371703, 21917910 and 2 more]; NCOA2 [PMID 6894152, 15578590, 19106115, 20371703, 25279795]; NCOA3 [PMID 6894152, 15578590, 15919092]; NCOR1 [PMID 6894152, 19106115, 20371703, 22466564].
GC changes the state of NCOR2 [PMID 6894152, 19106115, 20371703, 21917910, 22466564]; PPARGC1A [PMID 6894152, 15908514, 19106115, 20371703]; PTH [PMID 6894152, 16221703, 16316325, 21350317]; PTK2 [PMID 6894152, 21933904]; RUNX2 [PMID 6894152, 17293108]; RXRA [PMID 6894152, 15578590, 15647825, 15919092, 15992766, 16204233 and 6 more]; SLC30A10 [PMID 6894152, 27107558]; TNF [PMID 6894152, 19186073, 20089671]; TNPO1 [PMID 6894152, 10843682]; TRPV6 [PMID 6894152, 17293108]; TXNIP [PMID 6894152, 10843682]; VDR [PMID 6894152, 7530193, 9525346, 10470102, 10799658, 10875257 and 49 more].
GC controls production of calcitriol [PMID 6894152].
GC has its state changed by ABCB1 [PMID 23896426, 25728017]; ABCG2 [PMID 23896426, 37660740]; ALAD [PMID 16341691, 19515364, 20510440, 23896426, 30025905, 30081045]; ALDH2 [PMID 23896426, 28212632]; ATOX1 [PMID 23896426, 32278528]; ATP7A [PMID 11350187, 14985339, 15467011, 15923132, 21336677, 23345593 and 5 more]; ATP7B [PMID 16549536, 23896426, 24368744, 24522273, 32278528]; BACH1 [PMID 23896426, 36096218]; CD247 [PMID 8370586, 24792400]; CD28 [PMID 8370586, 24792400]; CD3D [PMID 8370586, 24792400]; CD3E [PMID 8370586, 24792400]; CD3G [PMID 8370586, 24792400]; CLDN3 [PMID 23053666, 23896426]; CLDN4 [PMID 23053666, 23896426]; CYP27B1 [PMID 8370586, 16494812, 21542014, 26704532]; ESR1 [PMID 23896426, 31689473]; FGF23 [PMID 8370586, 10052453, 15264182, 15917335, 16020653, 25590278]; GCLC [PMID 23896426]; GCLM [PMID 23896426, 25728017]; GSTT1 [PMID 23896426, 25728017]; HECTD4 [PMID 23896426, 28212632]; KL [PMID 8370586, 10052453, 17710231, 25590278]; MT1A [PMID 22995156, 23896426]; MT2A [PMID 20303360, 21328412, 22005883, 23896426].
GC has its state changed by MTHFR [PMID 23896426, 24583748]; MYL2 [PMID 23896426, 28212632]; PTH [PMID 8370586, 15891005]; SCO1 [PMID 21563821, 23896426]; SCO2 [PMID 21563821, 23345593, 23896426]; SELENBP1 [PMID 23720494, 23896426]; SLC11A2 [PMID 12388109, 22562489, 23896426, 25483413, 28904291]; SLC31A1 [PMID 23896426, 25594011, 32278528]; SLC31A2 [PMID 23896426, 24522273]; SLC39A14 [PMID 23896426, 28904291]; SLC39A8 [PMID 22345571, 23896426, 26102734, 34822840]; SLC47A1 [PMID 23896426, 27871888]; SLC47A2 [PMID 23896426, 27871888]; SLC4A7 [PMID 17687451, 23896426]; SLC8A1 [PMID 10329968, 23896426]; SMIM1 [PMID 23720494, 23896426]; STIM1 [PMID 23896426, 24953315]; TNF [PMID 22345571, 23896426]; TRPC1 [PMID 23896426, 24953315]; TRPM7 [PMID 23896426, 32080757]; TRPV5 [PMID 23896426, 23968883]; TRPV6 [PMID 21146870, 23896426, 23968883]; VDR [PMID 19515364, 20692022, 23433214, 23896426].
GC is affected by Copper; N-Nitrosopyrrolidine [PMID 32234424]; O-methyleugenol [PMID 32234424]; S-(1,2-dichlorovinyl)-L-cysteine [PMID 35811015]; Vitamin D metabolite; aflatoxin B1 [PMID 20106945, 27153756]; all-trans-retinoic acid [PMID 23830798]; benzo[a]pyrene [PMID 27901495, 32234424]; bisphenol A; cadmium atom; calcitriol; cyclosporin A [PMID 20106945, 21865292, 27989131]; ethanol [PMID 29361514, 31059573]; lead(0); lipopolysaccharide [PMID 35811015]; nickel atom; olanzapine [PMID 25821032]; ouabain [PMID 17268060]; paracetamol [PMID 3115882, 11510020, 26946349, 29067470]; sodium arsenite [PMID 29301061, 29361514, 37682722]; zoledronic acid [PMID 28871336].